Possible Homo sapiens genes, matched automatically to the figure's text: TGFB1, TGFB2, TGFB3, CAT, CRAT, GLYAT, TGFBR2, TGFBR1, SMAD4

Caption: Inhibition of TGF-β signaling pathway. The TGF-β signaling pathway is often elevated in human tumors, and thus a clinical target. This has led to the development of a range of anti-TGF-β-signaling drugs for cancer therapy. The four major classes of TGF-β inhibitors include ligand traps (e.g. 1D11 or Fresolimumab), antisense oligonucleotides (ASO) like Trabedersen, small molecule receptor kinase inhibitors such as LY2109761 or LY2157299, and peptide aptamers (e.g. Trx-SARA).
Paper: Complexities of TGF-β Targeted Cancer Therapy. Erin C. Connolly, et al. Int J Biol Sci. 2012;8(7):964-978. PMC3399319, F3
Pathway figure: Inhibition of TGFB signaling pathway
